# 3-Hydroxypropanoate <=> 3-Oxopropanoate
KEGG reaction R13457

Equation
3-Hydroxypropanoate <=> 3-Oxopropanoate

Compounds
  3-Oxopropanoate (C00222, C3H4O3)
  3-Hydroxypropanoate (C01013, C3H6O3)

Substrate-product pairs
  3-Oxopropanoate / 3-Hydroxypropanoate (RC00087)

Pathways
  Propanoate metabolism (map00640)
  Metabolic pathways (map01100)
  Microbial metabolism in diverse environments (map01120)

Modules
  Dimethylsulfoniopropionate (DMSP) degradation, cleavage pathway, DMSP => acetyl-CoA (M00991)
  Dimethylsulfoniopropionate (DMSP) degradation, cleavage pathway, DMSP => acrylate => acetyl-CoA (M00992)

Orthologs
  3-hydroxypropionate dehydrogenase (dddA, K28060)
  3-hydroxypropionate dehydrogenase (dddB, K28061)

Comment
  unclear reaction
  3-hydroxypropionate dehydrogenase

References
  Reisch CR et al. Bacterial Catabolism of Dimethylsulfoniopropionate (DMSP). Front Microbiol 2:172 (2011) PMID:21886640
